a 3-O-[N-acetyl-alpha-neuraminyl-(2->3)-beta-D-galactosyl-(1->3)-N-acetyl-alpha-D-galactosaminyl]-L-threonyl-[protein] + CMP-N-acetyl-beta-neuraminate = a 3-O-{alpha-Neu5Ac-(2->3)-beta-D-Gal-(1->3)-[alpha-Neu5Ac-(2->6)]-alpha-D-GalNAc}-L-threonyl-[protein] + CMP + H(+)
Rhea reaction RHEA:81659

Participants:
- a 3-O-[N-acetyl-alpha-neuraminyl-(2->3)-beta-D-galactosyl-(1->3)-N-acetyl-alpha-D-galactosaminyl]-L-threonyl-[protein]: GENERIC:14417; reactive part O(3)-[N-acetyl-alpha-neuraminyl-(2->3)-beta-D-galactosyl-(1->3)-N-acetyl-alpha-D-galactosaminyl]-L-threonine residue (CHEBI:139598)
- CMP-N-acetyl-beta-neuraminate [CMP-N-acetyl-β-neuraminate(2−)]: CHEBI:57812; formula C20H29N4O16P, charge -2; SMILES CC(=O)N[C@H]1[C@H]([C@H](O)[C@H](O)CO)O[C@](OP(=O)([O-])OC[C@H]2O[C@@H](n3ccc(N)nc3=O)[C@H](O)[C@@H]2O)(C(=O)[O-])C[C@@H]1O
- a 3-O-{alpha-Neu5Ac-(2->3)-beta-D-Gal-(1->3)-[alpha-Neu5Ac-(2->6)]-alpha-D-GalNAc}-L-threonyl-[protein]: GENERIC:16763; reactive part a 3-O-{N-acetyl-alpha-neuraminosyl-(2->3)-beta-D-galactosyl-(1->3)-[N-acetyl-alpha-neuraminosyl-(2->6)]-N-acetyl-alpha-D-galactosaminyl}-L-threonine residue (CHEBI:156398)
- CMP [cytidine 5'-monophosphate(2−)]: CHEBI:60377; formula C9H12N3O8P, charge -2; SMILES Nc1ccn([C@@H]2O[C@H](COP(=O)([O-])[O-])[C@@H](O)[C@H]2O)c(=O)n1
- H(+) [hydron]: CHEBI:15378; formula H, charge 1; SMILES [H+]
Reaction SMILES (left to right): *N[C@H](C(*)=O)[C@@H](C)O[C@H]1O[C@H](CO)[C@H](O)[C@H](O[C@@H]2O[C@H](CO)[C@H](O)[C@H](O[C@]3(C(=O)[O-])C[C@H](O)[C@@H](NC(C)=O)[C@]([H])([C@H](O)[C@H](O)CO)O3)[C@H]2O)[C@H]1NC(C)=O.[H][C@@]1([C@H](O)[C@H](O)CO)O[C@](OP(=O)([O-])OC[C@H]2O[C@@H](N3C=CC(N)=NC3=O)[C@H](O)[C@@H]2O)(C(=O)[O-])C[C@H](O)[C@H]1NC(C)=O>>*N[C@H](C(*)=O)[C@@H](C)O[C@H]1O[C@H](CO[C@]2(C(=O)[O-])C[C@H](O)[C@@H](NC(C)=O)[C@]([H])([C@H](O)[C@H](O)CO)O2)[C@H](O)[C@H](O[C@@H]2O[C@H](CO)[C@H](O)[C@H](O[C@]3(C(=O)[O-])C[C@H](O)[C@@H](NC(C)=O)[C@]([H])([C@H](O)[C@H](O)CO)O3)[C@H]2O)[C@H]1NC(C)=O.NC1=NC(=O)N([C@@H]2O[C@H](COP(=O)([O-])[O-])[C@@H](O)[C@H]2O)C=C1.[H+]
Status: approved, chemically balanced.
Cross-references: KEGG R05914

Enzymes curated in Swiss-Prot (6 proteins, 3 organisms):
- Gallus gallus (Chicken): ST6GALNAC1, Alpha-N-acetylgalactosaminide alpha-2,6-sialyltransferase 1 (Q92183; physiological direction left-to-right; experimental; PMID:12010048); ST6GALNAC2, Alpha-N-acetylgalactosaminide alpha-2,6-sialyltransferase 2 (Q92184; physiological direction left-to-right; by similarity)
- Homo sapiens (Human): ST6GALNAC1, Alpha-N-acetylgalactosaminide alpha-2,6-sialyltransferase 1 (Q9NSC7; physiological direction left-to-right; experimental; PMID:15466199); ST6GALNAC2, Alpha-N-acetylgalactosaminide alpha-2,6-sialyltransferase 2 (Q9UJ37; physiological direction left-to-right; experimental; PMID:15466199)
- Mus musculus (Mouse): St6galnac2, Alpha-N-acetylgalactosaminide alpha-2,6-sialyltransferase 2 (P70277; physiological direction left-to-right; by similarity); St6galnac1, Alpha-N-acetylgalactosaminide alpha-2,6-sialyltransferase 1 (Q9QZ39; physiological direction left-to-right; by similarity)

Literature: PMID:15466199, PMID:12010048
